# 2-succinyl-6-hydroxy-2,4-cyclohexadiene-1-carboxylate synthase
EC 4.2.99.20
Class: Lyases > Carbon-oxygen lyases > Other carbon-oxygen lyases
Systematic name: 5-enolpyruvoyl-6-hydroxy-2-succinylcyclohex-3-ene-1-carboxylate pyruvate-lyase [(1R,6R)-6-hydroxy-2-succinylcyclohexa-2,4-diene-1-carboxylate-forming]
Also called: 2-succinyl-6-hydroxy-2,4-cyclohexadiene-1-carboxylic acid synthase; 6-hydroxy-2-succinylcyclohexa-2,4-diene-1-carboxylate synthase; SHCHC synthase; MenH; YfbB

Reaction:
* 5-enolpyruvoyl-6-hydroxy-2-succinylcyclohex-3-ene-1-carboxylate = (1R,6R)-6-hydroxy-2-succinylcyclohexa-2,4-diene-1-carboxylate + pyruvate

Reactions in KEGG:
* 2-Succinyl-5-enolpyruvyl-6-hydroxy-3-cyclohexene-1-carboxylate <=> (1R,6R)-6-Hydroxy-2-succinylcyclohexa-2,4-diene-1-carboxylate + Pyruvate (R08166)

Substrates:
* 5-enolpyruvoyl-6-hydroxy-2-succinylcyclohex-3-ene-1-carboxylate

Products:
* (1R,6R)-6-hydroxy-2-succinylcyclohexa-2,4-diene-1-carboxylate; pyruvate

Pathways:
* Ubiquinone and other terpenoid-quinone biosynthesis (map00130)
* Metabolic pathways (map01100)
* Biosynthesis of secondary metabolites (map01110)

Comment:
* This enzyme is involved in the biosynthesis of vitamin K2 (menaquinone). In most anaerobes and all Gram-positive aerobes, menaquinone is the sole electron transporter in the respiratory chain and is essential for their survival. It had previously been thought that the reactions carried out by this enzyme and EC 2.2.1.9, 2-succinyl-5-enolpyruvyl-6-hydroxy-3-cyclohexene-1-carboxylic-acid synthase, were carried out by a single enzyme but this has since been disproved [2].

Orthologs:
* isochorismate synthase / 2-succinyl-5-enolpyruvyl-6-hydroxy-3-cyclohexene-1-carboxylate synthase / 2-succinyl-6-hydroxy-2,4-cyclohexadiene-1-carboxylate synthase / o-succinylbenzoate synthase (PHYLLO, K14759): Arabidopsis PHYLLO
* 2-succinyl-6-hydroxy-2,4-cyclohexadiene-1-carboxylate synthase (menH, K08680): E. coli menH

History:
* EC 4.2.99.20 created 2008 (EC 2.5.1.64 created 2003, part-incorporated 2008)

References:
* Jiang M et al. Identification and Characterization of (1R,6R)-2-Succinyl-6-hydroxy-2,4-cyclohexadiene-1-carboxylate Synthase in the Menaquinone Biosynthesis of Escherichia coli. Biochemistry 47:3426-34 (2008) PMID:18284213
* Jiang M et al. Menaquinone biosynthesis in Escherichia coli: identification of 2-succinyl-5-enolpyruvyl-6-hydroxy-3-cyclohexene-1-carboxylate as a novel intermediate and re-evaluation of MenD activity. Biochemistry 46:10979-89 (2007) PMID:17760421
